Relations of Homo sapiens CHERP in Comparative Toxicogenomics Database, through Pathway Commons
Pathway Commons computed the links between genes from records about chemicals. Many just mean that two genes share a chemical or a treatment in the cited papers.

CHERP has its expression controlled by PON1 [PMID 21673326].
CHERP has its state changed by OGA.
CHERP is affected by 17beta-estradiol [PMID 31614463]; 2,3,7,8-tetrachlorodibenzodioxine [PMID 21570461, 22574217]; FR900359 [PMID 37730182]; aristolochic acid A [PMID 33212167]; bisphenol A [PMID 31601247]; caffeine [PMID 35688186]; cisplatin [PMID 27594783]; cobalt dichloride [PMID 19376846]; dicrotophos [PMID 28302478]; enzyme inhibitor [PMID 23301498]; ivermectin [PMID 32959892]; methotrexate [PMID 24449571]; ribonucleotide; rotenone [PMID 33512557]; temozolomide [PMID 31758290]; valproic acid [PMID 25979313, 29154799].